MNXR201932: reaction in the MetaNetX namespace

Reaction: UTP [side 1] + dGDP [side 2] = UTP [side 2] + dGDP [side 1]
Mass and charge balanced. Transport between compartments.
Compounds:
- UTP (MNXM1101474; chebi:46398), C9H11N2O15P3, charge -4, SMILES O=C1C=CN([C@@H]2O[C@H](COP(=O)([O-])OP(=O)([O-])OP(=O)([O-])[O-])[C@@H](O)[C@H]2O)C(=O)N1
- dGDP (MNXM436; chebi:58595), C10H12N5O10P2, charge -3, SMILES NC1=NC2=C(N=CN2[C@H]2C[C@H](O)[C@@H](COP(=O)([O-])OP(=O)([O-])[O-])O2)C(=O)N1

The same reaction in each source database:
- Rhea 73563: dGDP(out) + UTP(in) = dGDP(in) + UTP(out)
